mir216a-1 (ZFIN:ZDB-MIRNAG-041228-5)
GO-CAM causal activity model. Organism: Danio rerio.

Annotated activities:
- dre-mir-216a acts causally upstream of or within miRNA-mediated post-transcriptional gene silencing [author statement without traceable support: PMID 12624257]
- dre-mir-216a has no recorded molecular function [no data found: GO_REF:0000015]
Other statements:
- dre-mir-216a has no recorded location [no data found: GO_REF:0000015]